Caption: Potential biological mechanisms underlying the association between ultra-processed foods and CVD. The diagram describes plausible biological pathways through which a diet high in ultra-processed foods may contribute to CVD. Key mechanisms include altered serum lipid concentrations, modified gut microbiota and host–microbiota interactions, obesity, inflammation, oxidative stress, dysglycemia, insulin resistance, and hypertension and hormonal imbalances. Arrows indicate stimulation of a pathway. CH, carbohydrates; CVD, cardiovascular disease; F&V, fruit and vegetables; GI, glycemic index; GL, glycemic load; IR, insulin resistance; NA/K-ratio, sodium-to-potassium ratio; P, phosphorus; PA, physical activity; PYY; peptide YY.
Paper: Ultra-processed Foods and Cardiovascular Diseases: Potential Mechanisms of Action. Filippa Juul, et al. Adv Nutr. 2021 Sep;12(5):1673-1680. PMC8483964, F2
Pathway figure: Ultra-processed Foods and Cardiovascular Diseases: Potential Mechanisms of Action
